EC 3.4.24.63: meprin B (BRENDA) (part 3 of 5)
Reaction: Hydrolysis of proteins, including azocasein, and peptides. Hydrolysis of -His5-/-Leu-, -Leu6-/-Cys-, -Ala14-/-Leu- and -Cys19-/-Gly- bonds in insulin B chain
Source tissue in Homo sapiens: colon (whereas the expression of meprinbeta and tenascin-C does not overlap in normal colon tissue, inflamed lesions of the mucosa from patients with Crohn's disease exhibit many meprinbeta-positive leukocytes in regions where tenascin-C is strongly induced) [Ambort 2010]; commercial preparation (recombinant enzyme) [Ambort 2010]; brain [Jefferson 2011, Scharfenberg 2019, Becker-Pauly 2016, Schlenzig 2015]; intestine [Broder 2013a]; keratinocyte (terminally differentiated) [Broder 2013a]; kidney (meprin beta is tethered to the apical plasma membrane) [Broder 2013a]; macrophage (from primary human peripheral blood) [Li 2014]; brain (meprin beta mRNA levels are increased in brains of Alzheimer's disease patients compared with age-matched control individuals) [Bien 2012]; wide expression pattern [Bien 2012]; kidney [Keiffer 2014]; fibroblast (enzyme expression) [Prox 2015]; large intestine (enzyme expression) [Prox 2015]; leukocyte (enzyme expression) [Prox 2015]; lung [Prox 2015]; skin (the enzyme is highly up-regulated in keloid tissue) [Prox 2015]; small intestine (enzyme expression) [Prox 2015]; lung (lung fibrosis) [Scharfenberg 2019]; skin [Scharfenberg 2019, Becker-Pauly 2016]; small intestine [Scharfenberg 2019]; connective tissue [Becker-Pauly 2016]; neuron [Becker-Pauly 2016]
Post-translational modification in Homo sapiens: proteolytic modification (activation of the inactive zymogen by proteases) [Broder 2013a]; proteolytic modification (recombinant enzyme activation by trypsin) [Madoux 2014]; glycoprotein (deglycosylation of recombinant enzyme by peptide-N-glycosidase) [Arnold 2015]; proteolytic modification (the recombinant N-terminally His-tagged human meprin beta zymogen is activated by cleavage with trypsin) [Arnold 2015]; proteolytic modification (meprins are secreted as zymogens and are activated by trypsin-like serine proteases (e.g., human kallikrein related peptidases, KLK)) [Prox 2015]; glycoprotein [Arolas 2012]; proteolytic modification (zymogen promeprin beta is activated to mature meprin beta by proteolysis of the N-terminal prodomain, which is catalyzed by trypsin in the intestinal lumen and kallikrein-related peptidases (KLK-4, -5, and -8) in other tissues, overview) [Arolas 2012]; proteolytic modification (the recombinant His6-tagged enzyme is activated by cleavage through trypsin) [Schulze 2018]; glycoprotein (deglycosylation of recombinant meprin beta by PNGaseF) [Jaeckle 2015]; proteolytic modification (metalloprotease meprin beta is activated by transmembrane serine protease matriptase-2 (MT2) at the cell surface. No processing by TMPRSS4 or pancreatic trypsin. The cleavage site for maturation within the propeptide of meprin beta is in close proximity to the plasma membrane, crystal structure analysis, PDB ID 4GWM. Proteomic identification of the MT2-dependent cleavage in pro-meprin beta by mass spectrometry) [Jaeckle 2015]; proteolytic modification (the crystal structure of the zymogen form of meprin beta revealsthat the active side is shielded by the pro-peptide. Gln62 is directed away from the salt bridge that is formed by Glu163 and Lys248. The new N-terminus is formed by Asp62 after removal of the pro-peptide by tryptic serine protease cleavage between Arg61 and Gln62. In active meprin beta N62 forms a salt bridge with E163 and thus removes the new N-terminus from the active site, overview) [Schneppenheim 2017]; proteolytic modification (proteolytic activation and shedding of meprin beta are mutually exclusive events. Cleavage of the pro-peptide completely blocks shedding of meprin beta by ADAM10 and ADAM17. The anti-amyloidogenic alpha-secretase a disintegrin and metalloproteinase domain-containing protein 10 (ADAM10) is a direct competitor for APP at the cell surface, but also a sheddase of inactive pro-meprin beta. Shedding of meprin beta by ADAM10/17 is completely abolished upon its activation by matrilysin-2 (MT-2, 3.4.24.23) at the cell surface. Only the proform of meprin beta can be shed. Meprin beta requires activation by tryptic proteases) [Scharfenberg 2019]
Post-translational modification in Homo sapiens: proteolytic modification (matriptase-2 (MT-2), a type 2 transmembrane protein, fully activates meprin beta at the cell surface) [Becker-Pauly 2016]; proteolytic modification (proteolytic activation of pro-meprin beta at the cell surface, serine protease matriptase-2 (MT-2) is a membrane-bound activator of meprin beta. Shedding of meprin beta is mediated by endogenous ADAM10 or ADAM17. Shedding of meprin beta mutant G32R mediated by ADAM17 is impaired) [Schaeffler 2019]; proteolytic modification (activation of meprin beta by proteolytic cleavage. Meprin beta contains a conserved sequence motif, which gives rise to enzymatic activation by tryptic serine proteases. Pancreatic trypsin performs this activation in the gut. Meprin beta cannot be activated by plasmin in the gut. In skin, the human tissue kallikrein-related peptidase 4 (KLK4), KLK5, and KLK8, cleave off the propeptide of meprin beta) [Becker-Pauly 2015]; glycoprotein (the recombinant enzyme expressed in Pichia pastoris is N-glycosylated. Deglycosylation by endoglycosidase H does not alter the kinetics of the enzyme significantly) [Schlenzig 2015]; proteolytic modification (pro-meprin beta is activated by trypsin (15:1 w/w) at room temperature in the presence of 10 mM CaCl2 for 10 min. Subsequently, trypsin is inactivated by the addition of 5 mM 4-(2-aminoethyl)benzenesulfonyl fluoride (AEBSF)) [Schlenzig 2015]
Variants in Homo sapiens: D240A (site-directed mutagenesis, the D204A mutant shows almost no signal at the cell surface, but strongly colocalized with the endoplasmic reticulum marker, low cell surface activity of D204A enzyme) [Arnold 2015]; D245A (site-directed mutagenesis) [Arnold 2015]; E90A (soluble inactive mutant of meprin beta) [Bien 2012]; E153A (site-directed mutagenesis, a proteolytic inactive mutant enzyme) [Wichert 2019]; D47A (the mutation is localized in the pro-peptide of the protease, the mutant is transported to the cell surface and exhibit expression comparable with wild-type meprin beta) [Schaeffler 2019]; G32R (naturally occuring mutant, the mutation is localized in the pro-peptide of the protease and identified in endometrium cancer, the mutant is transported to the cell surface and exhibit expression comparable with wild-type meprin beta, the mutant is more active against a peptide substrate (meprin beta-specific peptide substrate that is linked to a fluorogenic group (MCA) at the N-terminus and a quencher (DPN) at the C-terminus) and the interleukin-6 receptor than wild-type meprin beta. The change to an arginine residue at position 32 represents an additional activation site used by furin-like proteases in the Golgi, which consequently leads to reduced shedding by ADAM17. The meprin beta G32R variant assesses cell proliferation, invasion through a collagen IV matrix, and outgrowth from tumor spheroids. Increased meprin beta G32R activity at the cell surface reduces cell proliferation, but increases cell invasion. The G32R meprin beta variant shows increased activity. Phenotype, overview) [Schaeffler 2019]; G32R/R61S (site-directed mutagenesis, the double mutant has two altered sites that can no longer be proteolytically cleaved and cannot be activated or shedded) [Schaeffler 2019]; the expression patterns and cellular localizations of the two amino acid exchange variants do not differ from that of wild-type meprin beta [Schaeffler 2019]
Subunits in Homo sapiens: homodimer (homodimer linked by a disulfide bridge, domain structure of human meprins, overview) [Broder 2013a]; dimer (meprin beta is a multidomain metalloprotease and a dimeric type 1 transmembrane protein, enzyme domain structure, overview. The enzyme consists of a propeptide (PRO), a catalytic domain (CAT), a MAM (meprin A5 protein tyrosine phosphatase mu) domain, a TRAF (tumor-necrosis-factor-receptor-associated factor) domain, an EGF (epidermal growth factor) like domain, a transmembrane region and a C-terminal part) [Prox 2015]; homodimer (meprin beta is a homodimeric multidomain type-I membrane metallopeptidase) [Arolas 2012]; the enzyme assembles into either disulfide-linked homodimers or heterodimers with the closely related meprin alpha-subunit, EC 3.4.24.18. Meprin beta domain structure, detailed overview [Arolas 2012]; homodimer (the enzyme consists of the protease domain with a 39 amino acid long inhibitory pro-peptide, a MAM domain, a TRAF domain, an EGF-like domain, a transmembrane helix, and a small C-terminal cytosolic domain) [Schneppenheim 2017]; homodimer (domain composition and dimeric structure of the metalloprotease meprin beta, overview. The enzyme consists of propeptide, catalytic domain, meprin A5 protein tyrosine phosphatase micro domain, tumour-necrosis-factor-receptor-associated factor domain, epidermal growth factor-like domain, transmembrane region, and C-terminal part) [Scharfenberg 2019]; homodimer [Schaeffler 2019]; dimer (the mature protease forms dimers which are stabilized by an intermolecular disulfide bond between the MAM domains) [Becker-Pauly 2015]
Molecular weight in Homo sapiens: 145000 Da [Arolas 2012]; 133000 Da (recombinant deglycosylated enzyme, gel filtration) [Schlenzig 2015]; 148000 Da (recombinant glycosylated enzyme, gel filtration) [Schlenzig 2015]
pH optimum in Homo sapiens: 7.5 (assay at) [Ambort 2010, Madoux 2014, Bien 2012, Keiffer 2014, Schneppenheim 2017, Wichert 2019]; 7.4 (assay at) [Arnold 2015, Schulze 2018]; 7.5 [Schulze 2018]; 8 (recombinant enzyme) [Schlenzig 2015]
Temperature optimum in Homo sapiens: 37 °C (assay at) [Ambort 2010, Jefferson 2011, Arnold 2015, Bien 2012, Keiffer 2014, Schneppenheim 2017, Wichert 2019, Schlenzig 2015]; 25 °C (assay at) [Madoux 2014]; 30 °C (assay at) [Schulze 2018, Ramsbeck 2018]
Crystal structure in Homo sapiens: crystal structure analysis of the ectodomain of dimeric human meprin beta, PDB codes 4GWN and 4GWM [Broder 2013a]; zymogen promeprin beta and the major fragment of the meprin beta-ectoprotein, X-ray diffraction structure determination and analysis, modeling [Arolas 2012]
Cloning in Homo sapiens: expression of mepbetaDELTATM, meprin beta coding region lacking the transmembrane and intracellular domains with V5 and hexahistidine C-terminal tags (termed as mepbetaDELTATM) in HEK-293F cells [Herzog 2005]; expression of the soluble tail switch mutant pro-meprinbeta in BT1-TN-5B1-4 insect cells using the baculovirus transfection system [Ambort 2010]; gene MEP1B [Broder 2013a, Scharfenberg 2019]; recombinant expression of His-tagged enzyme in Spodoptera frugiperda Sf9 insect cells [Madoux 2014]; recombinant expression of FLAG-tagged enzyme mutants in HEK-293 and COS-7 cells, recombinant expression of N-terminally His-tagged human meprin beta zymogen in Hi5 insect cells via viral transfection method [Arnold 2015]; transient co-expression of amyloid precursor protein APP751 and meprin beta in HEK293T cells. Generation of BACE1/2-KO mouse fibroblasts overexpressing human APP695 isoform and human meprin beta [Bien 2012]; gene MEP1B, recombinant expression of meprin beta in Pichia pastoris strain X-33 [Schulze 2018]; gene MEP1B, recombinant expression of N-terminally His6-tagged meprin beta Pichia pastoris strain X33 [Schulze 2018]; gene Mep1B, recombinant expression of N-terminally His-tagged meprin beta in HEK-293 cells, recombinant expression of meprin beta in COS-7 cells and coexpression with matrilysin-2 or pancreatic trypsin [Jaeckle 2015]; recombinant expression of C-terminally Flag-tagged meprin beta in HEK-293 cells [Wichert 2019]; gene MEP1B, recombinant expression of wild-type and mutant enzymes in HEK-293 cells [Schaeffler 2019]; recombinant expression of meprin beta in yeast [Ramsbeck 2018]; gene MEP1B, recombinant expression of C-terminally or N-terminally His6-tagged enzyme in Pichia pastoris strain X33 or SMD1168H. The N-terminal signal sequence is replaced by the alpha-leader of Saccharomyces, enabling efficient secretion of the mature enzyme, harboring either an N-terminal or C-terminal His-tag. The recombinant enzyme is N-glycosylated and secreted as a dimer [Schlenzig 2015]
Purification in Homo sapiens: recombinant soluble tail switch mutant pro-meprinbeta from BT1-TN-5B1-4 insect cells by nickel affinity chromatography after activation to meprinbeta by trypsin, trypsin is removed by chicken ovomucoid affinity chromatography [Ambort 2010]; recombinant His-tagged enzyme from Spodoptera frugiperda Sf9 insect cells by affinity chromatography [Madoux 2014]; recombinant N-terminally His-tagged human meprin beta zymogen from Hi5 insect cells by nickel affinity chromatography [Arnold 2015]; recombinant N-terminally His6-tagged meprin beta from Pichia pastoris strain X33 by nickel affinity chromatography, activation of the enzyme by trypsin, followed by hydrophobic interaction chromatography, and gel filtration [Schulze 2018]; recombinant N-terminally His-tagged meprin beta from HEK-293 cells by nickel affinity chromatography [Jaeckle 2015]; recombinant Flag-tagged meprin beta from HEK-293 cells by protein G affinity chromatography. Co-immunoprecipitation of C-terminal Flag-tagged meprin beta and C-terminal Myc-tagged ADAM proteases is performed in HEK-293T cells [Wichert 2019]; recombinant His6-tagged enzyme from Pichia pastoris strain X33 or SMD1168H by nickel affinity chromatography, enzyme activation by trypsin, and hydrophobic interaction chromatography, followed by gel filtration [Schlenzig 2015]
Application in Homo sapiens: pharmacology (meprin-beta is strong candidate for a proinflammatory target) [Li 2014]; pharmacology (regulation of meprin activity by specific inhibition to reduce collagen maturation might be a suitable approach for the treatment of certain pathological conditions) [Prox 2015]; drug development (the astacin protease meprin beta is an emerging drug target for treatment of disorders such as kidney failure, fibrosis or inflammatory bowel disease) [Ramsbeck 2017]
Names used in Homo sapiens: meprinbeta [Ambort 2010]; metalloprotease meprin [Ambort 2010]; Meprin b [Garcํa-Caballero 2011, Jefferson 2011]; meprin beta [Broder 2013a, Madoux 2014, Arnold 2015, Bien 2012, Keiffer 2014, Prox 2015, Arolas 2012, Schulze 2018, Jaeckle 2015, Ramsbeck 2017, Schneppenheim 2017, Scharfenberg 2019, Chaudhuri 2016, Wichert 2019, Becker-Pauly 2016, Schaeffler 2019, Ramsbeck 2018, Becker-Pauly 2015, Schlenzig 2015]; meprin beta metalloproteinase [Arnold 2015]; meprin-beta [Li 2014]; procollagen proteinase [Prox 2015]; MEP1B [Schulze 2018]; meprin A subunit beta (UniProt) [Schulze 2018]; cell surface sheddase [Jaeckle 2015]; metalloprotease meprin beta [Ramsbeck 2017, Schaeffler 2019, Ramsbeck 2018]; beta-secretase [Scharfenberg 2019]; h-meprin beta [Schlenzig 2015]

Protein in Mus musculus: inbred strain C3H/He; male adults [Kounnas 1991, Gorbea 1993]; more than 20 inbred, recombinant and congenic strains; inbred strain C3H/He; male adults [Wolz 1995]; mouse strain, ICR and C3H/He [Bertenshaw 2001]; mouse [Villa 2003]; studied in [Crisman 2004, Ongeri 2011, Jefferson 2011]; C57BL/6 wild-type mice [Bylander 2008]; high IgA mouse used as model of human IgA nephropathy [Yoshimura 2008]; Mep1b (Q61847) [Niyitegeka 2015, Broder 2013a, Hirano 2012, Prox 2015, Broder 2013b, Herzog 2015, Scharfenberg 2019, Chaudhuri 2018, Wichert 2019, Martin 2016, Sato 2015, Schoenherr 2016]
Natural substrates and products in Mus musculus: meprin beta is likely to contribute to leukocyte transmigration events important to intestinal immune responses [Crisman 2004]; the alpha/beta isoform is deleterious in case of ischemia-reperfusion, overview [Bylander 2008]; protein kinase A + H2O -> ? (the enzyme cleaves at defined sites, isoform-specific interactions between the catalytic subunit of PKA (PKA C) and meprins, overview) [Niyitegeka 2015]; amyloid precursor protein + H2O -> ? [Prox 2015]; E-cadherin + H2O -> ? (an extracellular matrix-related substrate) [Prox 2015]; fibrillar procollagen type I + H2O -> fibrillar collagen type I + fibrillar collagen type I propeptide (the enzyme is capable of cleaving off the globular C- and N-terminal prodomains of fibrillar collagen type I and type III. Cleavage sites are at positions YYRA1218-/-1219DDAN and VRDR1227/-1228DLEV for the alpha1(I) chain, and additionally GGGY1108-/-1109DFGY for alpha2(I). For the N-terminal propeptide SYGY166-/-167DEKS (alpha1(I)) and AAQY81-/-82DGKG (alpha2(I)) are identified as meprin cleavage sites) [Prox 2015]; fibrillar procollagen type III + H2O -> fibrillar collagen type III + fibrillar collagen type I propeptide (the enzyme is capable of cleaving off the globular C- and N-terminal prodomains of fibrillar collagen type I and type III) [Prox 2015]; Fibronectin + H2O -> ? (an extracellular matrix-related substrate) [Prox 2015]; MMP1 protein + H2O -> ? (an extracellular matrix-related substrate) [Prox 2015]; Muc2 protein + H2O -> ? (an extracellular matrix-related substrate) [Prox 2015]; nidogen 1 + H2O -> ? (an extracellular matrix-related substrate) [Prox 2015]; tenascin-C + H2O -> ? (an extracellular matrix-related substrate) [Prox 2015]; procollagen I + H2O -> collagen I + propeptide of collagen III (meprin beta removes both the C- and N-propeptides of type I procollagen, subsequently releasing fibril-forming mature collagen molecules. The C-terminal cleavage sites in the proalpha1(I) chain generated by the enzyme is identified as Ala1218/Asp1219, identical to the BMP-1 cleavage site, and also Arg1227/Asp1228, nine residues C-terminal to the BMP-1 cleavage site) [Broder 2013b]; nidogen-1 + H2O -> ? [Herzog 2015]; amyloid precursor protein + H2O -> ? (APP, cleavage mechanism by meprin beta, overview) [Scharfenberg 2019]; ADAM10 + H2O -> ? (i.e. a disintegrin and metalloproteinase 10) [Wichert 2019]; ADAM17 + H2O -> ? (i.e. a disintegrin and metalloproteinase 17) [Wichert 2019]
Natural substrates and products in Mus musculus: ADAM9 + H2O -> ? (i.e. a disintegrin and metalloproteinase 9) [Wichert 2019]; osteosarcoma-9 + H2O -> ? (OS-9, specific degradation by meprin beta) [Martin 2016]; Reelin + H2O -> ? (Reelin is a secreted glycoprotein whose function is regulated by proteolysis) [Sato 2015]; amyloid precursor protein + H2O -> ? (metalloprotease meprin beta cleaves amyloid precursor protein (APP) predominantly generating N-terminally truncated Abeta2-x variants) [Schoenherr 2016]; meprin beta is unable to generate N-terminally truncated Abeta peptides from Swedish mutant APP (APPswe) [Schoenherr 2016]
Substrates and products in Mus musculus: azocasein + H2O -> ? (poor substrate) [Kounnas 1991, Wolz 1995, Gorbea 1993]; azocasein + H2O -> ? (mouse enzyme: poor substrate unless activated by trypsin treatment (i.e. latent azocaseinase activity)) [Kounnas 1991, Wolz 1995, Gorbea 1993]; Insulin B-chain + H2O -> ? (4 cleavage sites (2 major and 2 minor): His5-Leu6, Leu6-Cys(SO3-)7, Ala14-Leu15, Cys(SO3-)19-Gly20) [Kounnas 1991, Wolz 1995]; Insulin B-chain + H2O -> ? (yielding at least 7 product peptides) [Kounnas 1991]; no substrates are nitrobradykinin [Kounnas 1991, Wolz 1995]; Tyr-Leu-Val-Cys(SO3-)-Gly-Glu-Arg-Gly + H2O -> ? (synthetic octapeptide, derived from insulin B-chain) [Kounnas 1991, Wolz 1995]; Insulin B-chain + H2O -> ? (mouse enzyme) [Wolz 1995]; member of astacin family [Wolz 1995]; alpha-MSH + H2O -> ? [Bertenshaw 2001, Villa 2003]; Boc-CCK8NH2 + H2O -> N-tert-butyloxycarbonyl-L-Asp-L-Tyr-L-Met-Gly-L-Trp-L-Met + L-Asp-L-Phe (peptide of the gastrointestinal tract) [Bertenshaw 2001]; CCK4 + H2O -> ? (peptide of the gastrointestinal tract) [Bertenshaw 2001]; CCK5 + H2O -> ? (peptide of the gastrointestinal tract) [Bertenshaw 2001]; CCK6 + H2O -> ? (peptide of the gastrointestinal tract) [Bertenshaw 2001]; CCK7 + H2O -> ? (peptide of the gastrointestinal tract) [Bertenshaw 2001]; CCK8 + H2O -> ? (peptide of the gastrointestinal tract) [Bertenshaw 2001]; CCK8NH2 + H2O -> L-Asp-L-Tyr-L-Met-Gly-L-Trp-L-Met + L-Asp-L-Phe (peptide of the gastrointestinal tract) [Bertenshaw 2001]; cerulein + H2O -> ? (peptide of the gastrointestinal tract) [Bertenshaw 2001]; collagen I + H2O -> ? [Bertenshaw 2001]; Collagen IV + H2O -> ? [Bertenshaw 2001]; Fibronectin + H2O -> ? [Bertenshaw 2001]; gastri-releasing peptide-(14-27) + H2O -> ? (peptide of the gastrointestinal tract) [Bertenshaw 2001]; gastrin + H2O -> ? [Bertenshaw 2001]; gastrin 17 + H2O -> ? (peptide of the gastrointestinal tract) [Bertenshaw 2001]; Gelatin + H2O -> ? [Bertenshaw 2001]; Glucagon + H2O -> ? (peptide of the gastrointestinal tract) [Bertenshaw 2001]; Laminin + H2O -> ? [Bertenshaw 2001]; neuropeptide Y + H2O -> ? (peptide of the gastrointestinal tract) [Bertenshaw 2001]; orcokinin + H2O -> ? (peptide of the gastrointestinal tract) [Bertenshaw 2001]; osteopontin + H2O -> ? (peptide of the gastrointestinal tract) [Bertenshaw 2001]; sCCK8NH2 + H2O -> L-Asp-L-Tyr(SO3)-L-Met-Gly-L-Trp-L-Met + L-Asp-L-Phe (peptide of the gastrointestinal tract) [Bertenshaw 2001]; Secretin + H2O -> ? (peptide of the gastrointestinal tract) [Bertenshaw 2001]
Substrates and products in Mus musculus: azocasein + H2O -> ? [Villa 2003]; cholecystokinin 8 sulfate + H2O -> ? [Villa 2003]; gastrin 17 + H2O -> ? [Villa 2003]; neurotensin is no substrate [Villa 2003]; actin + H2O -> ? (villin and actin bind to the cytoplasmic tail of meprin beta) [Ongeri 2011]; villin + H2O -> ? (villin and actin bind to the cytoplasmic tail of meprin beta) [Ongeri 2011]; amyloid precursor protein + H2O -> ? [Jefferson 2011]; protein kinase A catalytic subunit Calpha + H2O -> ? (the enzyme cleaves at defined sites, cytosolic-enriched kidney proteins from meprin alphabeta double knockout mice, and purified forms of recombinant mouse PKA Calpha, Cbeta1, and Cbeta2, are incubated with activated forms of either homomeric meprinA, EC 3.4.24.18, or meprin B, product analysis by mass spectrometry, overview. Meprin B cleaves all three PKA C isoforms) [Niyitegeka 2015]; protein kinase A catalytic subunit Cbeta1 + H2O -> ? (the enzyme cleaves at defined sites, cytosolic-enriched kidney proteins from meprin alphabeta double knockout mice, and purified forms of recombinant mouse PKA Calpha, Cbeta1, and Cbeta2, are incubated with activated forms of either homomeric meprinA, EC 3.4.24.18, or meprin B, product overview. Meprin B cleaves all three PKA C isoforms) [Niyitegeka 2015]; protein kinase A catalytic subunit Cbeta2 + H2O -> ? (the enzyme cleaves at defined sites, cytosolic-enriched kidney proteins from meprin alphabeta double knockout mice, and purified forms of recombinant mouse PKA Calpha, Cbeta1, and Cbeta2, are incubated with activated forms of either homomeric meprinA, EC 3.4.24.18, or meprin B, product overview. Meprin B cleaves all three PKA C isoforms) [Niyitegeka 2015]; miniprocollagen alpha1(I) homotrimers + H2O -> ? [Broder 2013b]; procollagen I + H2O -> collagen I + propeptide of collagen III (recombinant human substrate, generation of mature collagen molecules that spontaneously assemble into collagen fibrils) [Broder 2013b]; specific N-terminal processing of ADAM9, 10, and 17 by meprin beta [Wichert 2019]; osteosarcoma-9 + H2O -> ? (OS-9, purified recombinant human osteosarcoma-9 protein, specific degradation by meprin beta) [Martin 2016]; Reelin + H2O -> ? (cleavage between Ala2688 and Asp2689, the specific cleavage site of Reelin called C-t is located approximately between the sixth and seventh Reelin repeat) [Sato 2015]; APP A673T mutant is less prone to cleavage by meprin beta. But, in contrast to BACE-1, meprin beta exhibits the same increased affinity for APPwt peptides and those carrying the Swedish mutation (K670N/M671L) in vitro. The amino acid composition around the beta-site in APP affects meprin beta cleavage preference [Schoenherr 2016]
Metals and ions in Mus musculus: metalloendopeptidase according to inhibition profile [Kounnas 1991, Wolz 1995]; Zn2+ (zinc-metalloendopeptidase) [Villa 2003]; Zn2+ (a metalloprotease) [Broder 2013a, Prox 2015]; Zn2+ (metalloprotease) [Hirano 2012]; Zn2+ (a zinc-dependent metalloprotease) [Scharfenberg 2019, Wichert 2019, Martin 2016, Sato 2015, Schoenherr 2016]; Zn2+ (zinc metalloproteinase) [Chaudhuri 2018]
Activators (+) in Mus musculus: Trypsin (activation, 5-20fold) [Kounnas 1991]; Trypsin (only with larger substrates (azocasein or insulin B), not smaller substrates) [Kounnas 1991, Wolz 1995]; Trypsin (by limited proteolysis (2 h at 37°C, with tosyl-Phe chloromethyl ketone treated trypsin, in 20 mM Tris-HCl buffer, pH 7.5)) [Kounnas 1991, Wolz 1995]; Trypsin [Gorbea 1993, Bertenshaw 2001, Villa 2003]
Inhibitors (-) in Mus musculus: 1,10-phenanthroline (strong) [Kounnas 1991, Wolz 1995]; cysteine [Kounnas 1991, Wolz 1995]; EDTA (strong) [Kounnas 1991, Wolz 1995]; compound E-64; phosphoramidon, iodoacetic acid, 3,4-dichloroisocoumarin or soybean trypsin inhibitor [Kounnas 1991]; 2-mercaptoethanol [Wolz 1995]; no inhibition by captopril, PMSF, pepstatin; phosphoramidon, iodoacetic acid, 3,4-dichloroisocoumarin or soybean trypsin inhibitor [Wolz 1995]; actinonin [Bertenshaw 2001, Sato 2015]; Pro-Leu-Gly-hydroxamate [Bertenshaw 2001]; actinonin (in vivo inhibition of meprins by actinonin exacerbates some parameters of renal injury in mice afflicted with anti-glomerular basement membrane antibody-associated nephritis) [Yoshimura 2008]; actinonin (a hydroxamate derivate and naturally occurring compound produced in actinomycetes. Hydroxamate inhibitors chelate the zinc ion in the active site) [Prox 2015]; actinonin (markedly prevents urinary excretion of the cleaved nidogen-1) [Herzog 2015]; alterations of the amino acid composition close to the beta-secretase cleavage site may inhibit meprin beta activity on the generation of N-terminal truncated Abeta peptides [Scharfenberg 2019]; EDTA (a common inhibitor of several astacin metalloproteases) [Chaudhuri 2018]
KM in Mus musculus: 0.0071 mM for gastrin (pH 7.5, 37°C) [Bertenshaw 2001]; 0.0481 mM for gastri-releasing peptide-(14-27) (pH 7.5, 37°C) [Bertenshaw 2001]; 0.1 mM for orcokinin (pH 7.5, 37°C) [Bertenshaw 2001]; 0.211 mM for sCCK8NH2 (pH 7.5, 37°C) [Bertenshaw 2001]; 0.22 mM for glucagon (pH 7.5, 37°C) [Bertenshaw 2001]; 0.00104 mM for gastrin 17 (pH 7.5, 37°C, 150 mM NaCl) [Villa 2003]; 0.0185 mM for gastrin 17 (pH 7.5, 37°C, 500 mM NaCl) [Villa 2003]; 0.02 mM for gastrin 17 (pH 7.5, 37°C, 150 mM NaCl, mutant K185Y) [Villa 2003]; 0.0296 mM for gastrin 17 (pH 7.5, 37°C, 500 mM NaCl, mutant K185Y) [Villa 2003]; 0.211 mM for cholecystokinin 8 sulfate (pH 7.5, 37°C) [Villa 2003]; 0.22 mM for cholecystokinin 8 sulfate (pH 7.5, 37°C, mutant K185Y) [Villa 2003]; 0.282 mM for alpha-MSH (pH 7.5, 37°C, mutant K185Y) [Villa 2003]; Michaelis-Menten enzyme kinetics, overview. Meprin B-mediated cleavage of PKA C? occurs at a rate consistent with that of other physiologically relevant meprin substrates [Niyitegeka 2015]

References:
[Kounnas 1991] Kounnas, M.Z.; Woltz, R.L.; Gorbea, C.M.; Bond, J.S. Meprin-A and -B. Cell surface endopeptidases of the mouse kidney (1991), J. Biol. Chem., 266, 17350-17357.
[Wolz 1995] Wolz, R.L.; Bond, J.S. Meprins A and B (1995), Methods Enzymol., 248, 325-345.
[Gorbea 1993] Gorbea, C.M.; Marchand, P.; Jiang, W.; Copeland, N.G.; Gilbert, D.J.; Jenkins, N.A.; Bond, J.S. Cloning, expression, and chromosomal localization of the mouse meprin beta subunit (1993), J. Biol. Chem., 268, 21035-21043.
[Bertenshaw 2001] Bertenshaw, G.P.; Turk, B.E.; Hubbard, S.J.; Matters, G.L.; Bylander, J.E.; Crisman, J.M.; Cantley, L.C.; Bond, J.S. Marked differences between metalloproteases meprin A and B in substrate and peptide bond specificity (2001), J. Biol. Chem., 276, 13248-13255.
[Villa 2003] Villa, J.P.; Bertenshaw, G.P.; Bond, J.S. Critical Amino Acids in the Active Site of Meprin Metalloproteinases for Substrate and Peptide Bond Specificity (2003), J. Biol. Chem., 278, 42545-42550.
[Herzog 2005] Herzog, C.; Kaushal, G.P.; Haun, R.S. Generation of biologically active interleukin-1beta by meprin B (2005), Cytokine, 31, 394-403.
[Crisman 2004] Crisman, J.M.; Zhang, B.; Norman, L.P.; Bond, J.S. Deletion of the mouse meprin beta metalloprotease gene diminishes the ability of leukocytes to disseminate through extracellular matrix (2004), J. Immunol., 172, 4510-4519.
[Bylander 2008] Bylander, J.; Li, Q.; Ramesh, G.; Zhang, B.; Reeves, W.B.; Bond, J.S. Targeted disruption of the meprin metalloproteinase beta gene protects against renal ischemia-reperfusion injury in mice (2008), Am. J. Physiol., 294, F480-F490.
[Yoshimura 2008] Yoshimura, H.; Ito, M.; Kuwahara, Y.; Ishii, A.; Tsuritani, K.; Nakamura, A.; Hirasawa, Y.; Nagamatsu, T. Downregulated expression in high IgA (HIGA) mice and the renal protective role of meprinbeta (2008), Life Sci., 82, 899-908.
[Ambort 2010] Ambort, D.; Brellier, F.; Becker-Pauly, C.; Stoecker, W.; Andrejevic-Blant, S.; Chiquet, M.; Sterchi, E.E. Specific processing of tenascin-C by the metalloprotease meprinbeta neutralizes its inhibition of cell spreading (2010), Matrix Biol., 29, 31-42.
[Ongeri 2011] Ongeri, E.M.; Anyanwu, O.; Reeves, W.B.; Bond, J.S. Villin and actin in the mouse kidney brush-border membrane bind to and are degraded by meprins, an interaction that contributes to injury in ischemia-reperfusion (2011), Am. J. Physiol. Renal Physiol., 301, F871-F882.
[Garcํa-Caballero 2011] Garcํa-Caballero, A.; Ishmael, S.; Dang, Y.; Gillie, D.; Bond, J.; Milgram, S.; Stutts, M. Activation of the epithelial sodium channel by the metalloprotease meprin beta subunit (2011), Channels, 5, 14-22.
[Jefferson 2011] Jefferson, T.; Causevic, M.; auf dem Keller, U.; Schilling, O.; Isbert, S.; Geyer, R.; Maier, W.; Tschickardt, S.; Jumpertz, T.; Weggen, S.; Bond, J.S.; Overall, C.M.; Pietrzik, C.U.; Becker-Pauly, C. Metalloprotease meprin beta generates nontoxic N-terminal amyloid precursor protein fragments in vivo (2011), J. Biol. Chem., 286, 27741-27750.
[Niyitegeka 2015] Niyitegeka, J.M.; Bastidas, A.C.; Newman, R.H.; Taylor, S.S.; Ongeri, E.M. Isoform-specific interactions between meprin metalloproteases and the catalytic subunit of protein kinase A: significance in acute and chronic kidney injury (2015), Am. J. Physiol. Renal Physiol., 308, F56-68.
[Broder 2013a] Broder, C.; Becker-Pauly, C. The metalloproteases meprin alpha and meprin beta: Unique enzymes in inflammation, neurodegeneration, cancer and fibrosis (2013), Biochem. J., 450, 253-264.
[Madoux 2014] Madoux, F.; Tredup, C.; Spicer, T.P.; Scampavia, L.; Chase, P.S.; Hodder, P.S.; Fields, G.B.; Becker-Pauly, C.; Minond, D. Development of high throughput screening assays and pilot screen for inhibitors of metalloproteases meprin alpha and beta (2014), Biopolymers, 102, 396-406.
[Arnold 2015] Arnold, P.; Schmidt, F.; Prox, J.; Zunke, F.; Pietrzik, C.; Lucius, R.; Becker-Pauly, C. Calcium negatively regulates meprin beta activity and attenuates substrate cleavage (2015), FASEB J., 29, 3549-3557.
[Hirano 2012] Hirano, M.; Ma, B.; Kawasaki, N.; Oka, S.; Kawasaki, T. Role of interaction of mannan-binding protein with meprins at the initial step of complement activation in ischemia/reperfusion injury to mouse kidney (2012), Glycobiology, 22, 84-95.
[Li 2014] Li, Y.; Fan, Y.; Tang, J.; Li, J.; Yu, C. Meprin-beta regulates production of pro-inflammatory factors via a disintegrin and metalloproteinase-10 (ADAM-10) dependent pathway in macrophages (2014), Int. Immunopharmacol., 18, 77-84.
[Bien 2012] Bien, J.; Jefferson, T.; Causevic, M.; Jumpertz, T.; Munter, L.; Multhaup, G.; Weggen, S.; Becker-Pauly, C.; Pietrzik, C. The metalloprotease meprin beta generates amino terminal-truncated amyloid beta peptide species (2012), J. Biol. Chem., 287, 33304-33313.
[Keiffer 2014] Keiffer, T.R.; Bond, J.S. Meprin metalloproteases inactivate interleukin 6 (2014), J. Biol. Chem., 289, 7580-7588.
[Prox 2015] Prox, J.; Arnold, P.; Becker-Pauly, C. Meprin alpha and meprin beta: procollagen proteinases in health and disease (2015), Matrix Biol., 44-46, 7-13.
[Arolas 2012] Arolas, J.; Broder, C.; Jefferson, T.; Guevara, T.; Sterchi, E.; Bode, W.; Stoecker, W.; Becker-Pauly, C.; Gomis-Rueth, F. Structural basis for the sheddase function of human meprin beta metalloproteinase at the plasma membrane (2012), Proc. Natl. Acad. Sci. USA, 109, 16131-16136.
[Broder 2013b] Broder, C.; Arnold, P.; Vadon-Le Goff, S.; Konerding, M.A.; Bahr, K.; Mueller, S.; Overall, C.M.; Bond, J.S.; Koudelka, T.; Tholey, A.; Hulmes, D.J.; Moali, C.; Becker-Pauly, C. Metalloproteases meprin ? and meprin ? are C- and N-procollagen proteinases important for collagen assembly and tensile strength (2013), Proc. Natl. Acad. Sci. USA, 110, 14219-14224.
[Herzog 2015] Herzog, C.; Marisiddaiah, R.; Haun, R.; Kaushal, G. Basement membrane protein nidogen-1 is a target of meprin beta in cisplatin nephrotoxicity (2015), Toxicol. Lett., 236, 110-116.
[Schulze 2018] Schulze, A.; Wermann, M.; Demuth, H.U.; Yoshimoto, T.; Ramsbeck, D.; Schlenzig, D.; Schilling, S. Continuous assays for meprin alpha and beta using prolyl tripeptidyl aminopeptidase (PtP) from Porphyromonas gingivalis (2018), Anal. Biochem., 559, 11-16 .
[Jaeckle 2015] Jaeckle, F.; Schmidt, F.; Wichert, R.; Arnold, P.; Prox, J.; Mangold, M.; Ohler, A.; Pietrzik, C.U.; Koudelka, T.; Tholey, A.; Guetschow, M.; Stirnberg, M.; Becker-Pauly, C. Metalloprotease meprin beta is activated by transmembrane serine protease matriptase-2 at the cell surface thereby enhancing APP shedding (2015), Biochem. J., 470, 91-103 .
[Ramsbeck 2017] Ramsbeck, D.; Hamann, A.; Schlenzig, D.; Schilling, S.; Buchholz, M. First insight into structure-activity relationships of selective meprin beta inhibitors (2017), Bioorg. Med. Chem. Lett., 27, 2428-2431 .
[Schneppenheim 2017] Schneppenheim, J.; Scharfenberg, F.; Lucius, R.; Becker-Pauly, C.; Arnold, P. Meprin beta and BMP-1 are differentially regulated by CaCl2 (2017), Cell Calcium, 65, 8-13 .
[Scharfenberg 2019] Scharfenberg, F.; Armbrust, F.; Marengo, L.; Pietrzik, C.; Becker-Pauly, C. Regulation of the alternative beta-secretase meprin beta by ADAM-mediated shedding (2019), Cell. Mol. Life Sci., 76, 3193-3206 .
[Chaudhuri 2016] Chaudhuri, A.; Bera, A.K.; Sarkar, I.; Chakraborty, S. Insights from analysis of binding sites of human meprins screening of inhibitors by molecular dynamics simulation study (2016), Comb. Chem. High Throughput Screen., 19, 246-258 .
[Chaudhuri 2018] Chaudhuri, A.; Chakraborty, S. Structure-activity relationship of astacin metalloproteases A comparative study using EDTA (2018), Curr. Enzyme Inhib., 14, 131-140 .
[Wichert 2019] Wichert, R.; Scharfenberg, F.; Colmorgen, C.; Koudelka, T.; Schwarz, J.; Wetzel, S.; Potempa, B.; Potempa, J.; Bartsch, J.W.; Sagi, I.; Tholey, A.; Saftig, P.; Rose-John, S.; Becker-Pauly, C. Meprin beta induces activities of A disintegrin and metalloproteinases 9, 10, and 17 by specific prodomain cleavage (2019), FASEB J., 33, 11925-11940 .
[Becker-Pauly 2016] Becker-Pauly, C.; Pietrzik, C.U. The metalloprotease meprin beta is an alternative beta-secretase of APP (2016), Front. Mol. Neurosci., 9, 159 .
[Martin 2016] Martin, B.L.; Conley, S.M.; Harris, R.S.; Stanley, C.D.; Niyitegeka, J.M.; Ongeri, E.M. Hypoxia associated proteolytic processing of OS-9 by the metalloproteinase meprin beta (2016), Int. J. Nephrol., 2016, 2851803 .
[Sato 2015] Sato, Y.; Kobayashi, D.; Kohno, T.; Kidani, Y.; Prox, J.; Becker-Pauly, C.; Hattori, M. Determination of cleavage site of Reelin between its sixth and seventh repeat and contribution of meprin metalloproteases to the cleavage (2015), J. Biochem., 159, 305-312 .
[Schaeffler 2019] Schaeffler, H.; Li, W.; Helm, O.; Krueger, S.; Boeger, C.; Peters, F.; Roecken, C.; Sebens, S.; Lucius, R.; Becker-Pauly, C.; Arnold, P. The cancer-associated meprin beta variant G32R provides an additional activation site and promotes cancer cell invasion (2019), J. Cell Sci., 132, jes220665 .
[Ramsbeck 2018] Ramsbeck, D.; Hamann, A.; Richter, G.; Schlenzig, D.; Geissler, S.; Nykiel, V.; Cynis, H.; Schilling, S.; Buchholz, M. Structure-guided design, synthesis, and characterization of next-generation meprin beta inhibitors (2018), J. Med. Chem., 61, 4578-4592 .
[Becker-Pauly 2015] Becker-Pauly, C.; Rose-John, S. Meprin and ADAM metalloproteases two sides of the same coin? (2015), Matrix Metalloproteinase Biology (ed. Sagi I. and Gaffney J.P.), 2015, 115-130 .
[Schoenherr 2016] Schoenherr, C.; Bien, J.; Isbert, S.; Wichert, R.; Prox, J.; Altmeppen, H.; Kumar, S.; Walter, J.; Lichtenthaler, S.F.; Weggen, S.; Glatzel, M.; Becker-Pauly, C.; Pietrzik, C.U. Generation of aggregation prone N-terminally truncated amyloid beta peptides by meprin beta depends on the sequence specificity at the cleavage site (2016), Mol. Neurodegener., 11, 19 .
[Schlenzig 2015] Schlenzig, D.; Wermann, M.; Ramsbeck, D.; Moenke-Wedler, T.; Schilling, S. Expression, purification and initial characterization of human meprin beta from Pichia pastoris (2015), Protein Expr. Purif., 116, 75-81 .